Gamma-glutamylaminecyclotransferase (gene GGACT, UniProt Q9BVM4, HMDBP11746, locus 13q32.3); also called GGACT, AIG2-like domain-containing protein 1, Gamma-glutamylamine cyclotransferase

Organism: Homo sapiens
EC: 4.3.2.8
Specific function: Contributes to degradation of proteins cross-linked by transglutaminases. Degrades the cross-link between a lysine and a glutamic acid residue from two proteins that have been cross-linked by transglutaminases. Catalyzes the formation of 5-oxoproline from L-gamma-glutamyl-L-epsilon-lysine. Inactive with L-gamma-glutamyl-alpha-amino acid substrates such as L-gamma-glutamyl-L-alpha-cysteine and L-gamma-glutamyl-L-alpha-alanine.

Reactions
(Gamma-L-glutamyl)-L-amino acid = Pyroglutamic acid + L-amino acid (experimental data)

Associated metabolites
Pyroglutamic acid

Gene Ontology
Biological process: cellular modified amino acid catabolic process
Molecular function: gamma-glutamylcyclotransferase activity